Phospholipid metabolism in Methylibium petroleiphilum (strain ATCC BAA-1232 / LMG 22953 / PM1)

Class: Lipid metabolism

Member: Phosphate acyltransferase, gene plsX (Mpe_A0635), UniProt A2SDF8, EC 2.3.1.274
  a fatty acyl-[ACP] + phosphate = an acyl phosphate + holo-[ACP] [RHEA:42292]
  Location: Cytoplasm
  Function: Catalyzes the reversible formation of acyl-phosphate (acyl-PO(4)) from acyl-[acyl-carrier-protein] (acyl-ACP). This enzyme utilizes acyl-ACP as fatty acyl donor, but not acyl-CoA.
  Evidence for the pathway: by sequence model
